Chlorpromazine
Bos taurus, Comparative Toxicogenomics Database, MeSH D002746

Interactions in context:
- Chlorpromazine inhibits the reaction [Lipopolysaccharides results in increased expression of TNF mRNA] (PMID 12237520)
